Anti-Microbial Peptide Citrocin Controls Pseudomonas aeruginosa Biofilms by Breaking Down Extracellular Polysaccharide
The Anti-Microbial Peptide Citrocin Controls Pseudomonas aeruginosa Biofilms by Breaking Down Extracellular Polysaccharide. Liyao Wang, et al. Int J Mol Sci. 2024 Apr;25(7):4122. PMC11012989, F7

Metabolic pathway network diagram. Blue color represents down-regulation and red color represents up-regulation.

Automatic matches of the figure's words to Homo sapiens gene names (unchecked): GCLC, GCA, GMCL1, GMCL2, GGT1, GGTLC5P, GGTLC3, GGT2P, GGTLC4P, OPLAH
